Ulk2: innate immunity interactions
Curated in InnateDB. Organism: Mus musculus.

- ATG13 interacts with Ulk2 (physical association). anti tag coimmunoprecipitation, epithelial cell, embryonic kidney cell line, PMID 18936157
- Ntrk1 interacts with Ulk2 (physical association). coimmunoprecipitation, neuron, PMID 17389358; anti bait coimmunoprecipitation, PMID 17389358
- Phosphorylation of Ulk2 by Ulk2 (phosphorylation reaction; Ulk2 as enzyme, Ulk2 as enzyme target). in-gel kinase assay, fibroblast, kidney, PMID 10557072; in-gel kinase assay, epithelial cell, embryonic kidney cell line, PMID 16887332
- Phosphorylation of Frs3 by Ulk2 (phosphorylation reaction; Ulk2 as enzyme, Frs3 as enzyme target). in-gel kinase assay, epithelial cell, embryonic kidney cell line, PMID 16887332
- RB1CC1 interacts with Ulk2 (physical association). anti tag coimmunoprecipitation, epithelial cell, embryonic kidney cell line, PMID 18443221
- Ulk2 interacts with Frs2 (physical association). two hybrid, PMID 16887332; pull down, epithelial cell, embryonic kidney cell line, PMID 16887332
- Ulk2 interacts with Frs3 (physical association). pull down, epithelial cell, embryonic kidney cell line, PMID 16887332; anti tag coimmunoprecipitation, epithelial cell, embryonic kidney cell line, PMID 16887332